Organism: Homo sapiens
Source: Surfaceome, functional category of intercellular communication
Parent category: receptor

Members (3):
- NTRK1, NTRK2, NTRK3

Category: neutrophin